MNXR187945: reaction in the MetaNetX namespace

Reaction: acetaldehyde (MNXM75) + H2O (WATER) = 1,1-ethanediol (MNXM818668)
Mass and charge balanced.
Compounds:
- acetaldehyde (MNXM75; chebi:15343), C2H4O, charge 0, SMILES CC=O
- H2O (WATER; mnx:WATER), H2O, charge 0, SMILES [H]O[H]
- 1,1-ethanediol (MNXM818668; metacycM:CPD-20501), C2H6O2, charge 0, SMILES CC(O)O

The same reaction in each source database:
- MetaCyc RXN-19035: 1,1-ethanediol => acetaldehyde + H2O
- ModelSEED rxn48347: 1,1-ethanediol = H2O + Acetaldehyde
